RHEA:68784: (2Z,6Z)-farnesyl diphosphate = gamma-curcumene + diphosphate

Left side:
- (2Z,6Z)-farnesyl diphosphate [2-cis,6-cis-farnesyl diphosphate(3−)]: CHEBI:60374; formula C15H25O7P2, charge -3; SMILES CC(C)=CCC/C(C)=C\CC/C(C)=C\COP(=O)([O-])OP(=O)([O-])[O-]
Right side:
- gamma-curcumene [γ-curcumene]: CHEBI:63696; formula C15H24, charge 0; SMILES CC(C)=CCC[C@@H](C)C1=CC=C(C)CC1
- diphosphate [diphosphate(3−)]: CHEBI:33019; formula HO7P2, charge -3; SMILES O=P([O-])([O-])OP(=O)([O-])O
Reaction SMILES (left to right): CC(C)=CCC/C(C)=C\CC/C(C)=C\COP(=O)([O-])OP(=O)([O-])[O-]>>CC(C)=CCC[C@@H](C)C1=CC=C(C)CC1.O=P([O-])([O-])OP(=O)([O-])O
Status: approved, chemically balanced.

Enzymes curated in Swiss-Prot (2 proteins, 2 organisms):
- Solanum habrochaites (Wild tomato) (Lycopersicon hirsutum): TPS12, Sesquiterpene synthase 12 (G8H5M8; physiological direction left-to-right; experimental; PMID:21818683)
- Solanum lycopersicum (Tomato) (Lycopersicon esculentum): TPS12, Sesquiterpene synthase 12 (D5KXD2; physiological direction left-to-right; experimental; PMID:21818683)

Literature: PMID:21818683
